CIGB-552 peptide
Homo sapiens, Comparative Toxicogenomics Database, MeSH C000598873

CIGB-552 peptide results in increased expression of protein:
- BAX, COMMD1 (PMID 23401744)

CIGB-552 peptide results in increased cleavage of protein:
- CASP3, PARP1 (PMID 23401744)

CIGB-552 peptide results in decreased expression of protein:
- BCL2 (PMID 23401744)

CIGB-552 peptide binds to protein:
- COMMD1 (PMID 23401744)

Interactions in context:
- COMMD1 mutant form inhibits the reaction [CIGB-552 peptide results in decreased expression of BCL2 protein] (PMID 23401744)
- COMMD1 mutant form inhibits the reaction [CIGB-552 peptide results in increased ubiquitination of and results in decreased expression of RELA protein] (PMID 23401744)
- COMMD1 protein results in increased susceptibility to CIGB-552 peptide (PMID 23401744)
- benzyloxycarbonylleucyl-leucyl-leucine aldehyde inhibits the reaction [CIGB-552 peptide results in decreased expression of RELA protein] (PMID 23401744)
- CIGB-552 peptide results in increased ubiquitination of and results in decreased expression of RELA protein (PMID 23401744)

Effects on cell and tissue processes:
- CIGB-552 peptide results in increased apoptotic process, in Lung, Cell Line, Tumor (PMID 23401744)
- COMMD1 mutant form inhibits the reaction [CIGB-552 peptide results in increased apoptotic process], in Lung, Cell Line, Tumor (PMID 23401744)
- CIGB-552 peptide results in decreased cell population proliferation, in Lung, Cell Line, Tumor (PMID 23401744)
- CIGB-552 peptide results in decreased cell population proliferation, in Colon, Cell Line, Tumor (PMID 23401744)
- CIGB-552 peptide results in decreased cell population proliferation, in Breast, Cell Line, Tumor (PMID 23401744)
- COMMD1 mutant form inhibits the reaction [CIGB-552 peptide results in decreased cell population proliferation], in Lung, Cell Line, Tumor (PMID 23401744)
